Ankrah2021 - Genome scale metabolic model of Drosophila gut microbe Lactobacillus brevis (BioModels MODEL2002040005): Pyruvate metabolism
Organism: Levilactobacillus brevis
15 reactions and 18 genes.

1. Malic enzyme (NAD) (ME1), EC 1.1.1.38
   L-Malate + NAD+ -> CO2 + NADH + Pyruvate  (cytoplasm)
   Genes: LbDm2_0928

2. D-lactate dehydrogenase (LDH_D), EC 1.1.1.28
   D-Lactate + NAD+ <-> H+ + NADH + Pyruvate  (cytoplasm)
   Genes: LbDm2_0030 or LbDm2_0030 or LbDm2_0218

3. Phosphoenolpyruvate synthase (PPS), EC 2.7.9.2
   ATP + H2O + Pyruvate -> AMP + 2 H+ + Phosphoenolpyruvate + Phosphate  (cytoplasm)
   Genes: LbDm2_2641

4. PYROX, EC 1.2.3.3
   H+ + O2 + Phosphate + Pyruvate -> Acetyl phosphate + CO2 + Hydrogen peroxide  (cytoplasm)
   Genes: LbDm2_1018 or LbDm2_1018 or LbDm2_1018 or LbDm2_1018 or LbDm2_1018

5. Acetate kinase (ACKr), EC 2.7.2.1
   Acetate + ATP <-> Acetyl phosphate + ADP  (cytoplasm)
   Genes: LbDm2_2108 or LbDm2_0737 or LbDm2_2108

6. Phosphotransacetylase (PTAr), EC 2.3.1.8
   Acetyl-CoA + Phosphate <-> Acetyl phosphate + CoA  (cytoplasm)
   Genes: LbDm2_0567

7. ACTPASE, EC 3.6.1.7
   Acetyl phosphate + H2O -> Acetate + H+ + Phosphate  (cytoplasm)
   Genes: LbDm2_0378

8. L-lactate dehydrogenase (LDH_L), EC 1.1.1.27
   H+ + NADH + Pyruvate <-> L-Lactate + NAD+  (cytoplasm)
   Genes: LbDm2_2373 or LbDm2_2373 or LbDm2_2373 or LbDm2_2548 or LbDm2_2373 or LbDm2_2373

9. LOXL, EC 1.13.12.4
   L-Lactate + O2 -> Hydrogen peroxide + Pyruvate  (cytoplasm)
   Genes: LbDm2_0242

10. LAR, EC 5.1.2.1
   L-Lactate <-> D-Lactate  (cytoplasm)
   Genes: non-geneassociatedreaction

11. LOXD, EC 1.13.12.4
   D-Lactate + O2 -> Hydrogen peroxide + Pyruvate  (cytoplasm)
   Genes: no_Lb_equivalent

12. Alcohol dehydrogenase (glycerol) (ALCD19), EC 1.1.1.1, 1.1.1.71, 1.2.1.10
   Glycerol + NAD+ <-> D-Glyceraldehyde + H+ + NADH  (cytoplasm)
   Genes: LbDm2_2095 or LbDm2_1855 or LbDm2_0232 or LbDm2_2095 or LbDm2_0232

13. Lactaldehyde dehydrogenase (LCADi), EC 1.2.1.22, 1.2.1.21
   H2O + L-Lactaldehyde + NAD+ -> 2 H+ + L-Lactate + NADH  (cytoplasm)
   Genes: non-geneassociatedreaction

14. Acetaldehyde dehydrogenase (acetylating) (ACALD), EC 1.1.1.1, 1.1.1.71, 1.2.1.10
   Acetaldehyde + CoA + NAD+ <-> Acetyl-CoA + H+ + NADH  (cytoplasm)
   Genes: LbDm2_2095 or LbDm2_2095

15. Malolactic enzyme (MALLAC), EC 4.1.1.101
   H+ + L-Malate -> CO2 + L-Lactate  (cytoplasm)
   Genes: LbDm2_1781